# References for The MltA-interacting Protein (MipA) Family (TC 9.B.99)

Li, H., D.F. Zhang, X.M. Lin, and X.X. Peng. (2015). Outer membrane proteomics of kanamycin-resistant Escherichia coli identified MipA as a novel antibiotic resistance-related protein. FEMS Microbiol. Lett. 362:. 25940639
van Straaten, K.E., B.W. Dijkstra, W. Vollmer, and A.M. Thunnissen. (2005). Crystal structure of MltA from Escherichia coli reveals a unique lytic transglycosylase fold. J. Mol. Biol. 352: 1068-1080. 16139297
Vinson, H.M., A. Gautam, S. Olet, P.S. Gibbs, and R. Barigye. (2010). Molecular analysis of porin gene transcription in heterogenotypic multidrug-resistant Escherichia coli isolates from scouring calves. J Antimicrob Chemother 65: 1926-1935. 20639525
Vollmer, W., M. von Rechenberg, and J.V. Höltje. (1999). Demonstration of molecular interactions between the murein polymerase PBP1B, the lytic transglycosylase MltA, and the scaffolding protein MipA of Escherichia coli. J. Biol. Chem. 274: 6726-6734. 10037771
Yang, J.N., C. Wang, C. Guo, X.X. Peng, and H. Li. (2011). Outer membrane proteome and its regulation networks in response to glucose concentration changes in Escherichia coli. Mol Biosyst 7: 3087-3093. 21850335